# hsa-let-7f-1-3p

Organism: Mus musculus
Source: miRTarBase
Content: experimentally tested microRNA to target interactions; genes are those of the organism named

Weak evidence from HITS-CLIP聽, PMID 24038734 (1):
Phka1
